MNXR177973: RXNQT-4354.c

Reaction: methyl indole-3-carboxylate (MNXM19320) = indole-3-methanol (MNXM5182)
Not balanced or not checked.
Compounds:
- methyl indole-3-carboxylate (MNXM19320; chebi:65019), C10H9NO2, charge 0, SMILES COC(=O)C1=CNC2=CC=CC=C21
- indole-3-methanol (MNXM5182; chebi:24814), C9H9NO, charge 0, SMILES OCC1=CNC2=C1C=CC=C2

The same reaction in each source database:
- ModelSEED rxn27078 (RXNQT-4354.c): indole-3-carbinol = methyl indole-3-carboxylate
